# NADPH:4-(dimethylamino)phenylazoxybenzene oxidoreductase
KEGG reaction R04303

[Equation]
para-(Dimethylamino)azobenzene + NADP+ + H2O <=> 4-(Dimethylamino)phenylazoxybenzene + NADPH + H+

[Compounds]
* H2O (C00001, H2O)
* NADPH (C00005, C21H30N7O17P3)
* NADP+ (C00006, C21H29N7O17P3)
* H+ (C00080, H)
* para-(Dimethylamino)azobenzene (C03764, C14H15N3)
* 4-(Dimethylamino)phenylazoxybenzene (C04291, C14H15N3O)

[Substrate-product pairs]
* NADPH / NADP+ (RC00001)
* para-(Dimethylamino)azobenzene / 4-(Dimethylamino)phenylazoxybenzene (RC01122)

[Enzymes]
* 4-(dimethylamino)phenylazoxybenzene reductase (EC 1.7.1.11)

[Cross-references]
* RHEA: 19792
